Reaction: Cholecystokinin (13-33) (MNXM167424) + H2O (WATER) = Cholecystokinin (22) (MNXM167425) + Cholecystokinin-8 (MNXM46543)
Not balanced or not checked.
Compounds:
- Cholecystokinin (13-33) (MNXM167424; sabiorkM:27357)
- H2O (WATER; mnx:WATER), H2O, charge 0, SMILES [H]O[H]
- Cholecystokinin (22) (MNXM167425; sabiorkM:27355)
- Cholecystokinin-8 (MNXM46543; chebi:80327)

The same reaction in each source database:
- SABIO-RK: H2O + Cholecystokinin (13-33) = Cholecystokinin (22) + Cholecystokinin (8)

Names: yapsin 1
EC numbers: 3.4.23.41 (yapsin 1)
Source identifiers: SABIO-RK 12087
MetaNetX MNXR131066
